Text mining of the figure suggests these Homo sapiens genes: CFTR, ANO1, MMP1, IRS1, MTOR, E2F7, CIC

Caption: Mechanisms of chloride channel regulation in human diseases. This figure shows ClC-2 activates IRS-1/Akt/mTOR signaling upon downregulation in NAFLD. ClC-3 promotes CRC development and metastasis through the Wnt/β-catenin signaling pathway in CRC. Defects in ClC-3 promote IBD by facilitating apoptosis of intestinal epithelial cells and Paneth cell deletion. Overexpression of CFTR in ESCC activates the p38 signaling pathway and inhibits CRC tumor growth. ANO1 is overexpressed in ESCC and HCC, and possibly through the TGF-β pathway and MAPK signaling pathway. ANO1 is expressed in Cajal cells and promotes gastrointestinal motility. VRACs affect p53, the JNK signaling pathway, regulate CD8+ T-cell immune infiltration and modulate the expression of genes associated with the G1/S checkpoint regulatory pathway, including p21, p27, E2F7, MMP1 and ITGAvα in ESCC. VRAC activates the cyclinD1/CDK2 pathway after linkage to PKCα in HCC. PACs promote the interaction between AKT and ERK signaling pathways for CRC development. ClC-2, chloride channel-2; CFTR, cystic fibrosis transmembrane conductance regulator; ANO1, anoctamin 1; VRACs, volume-regulated anion channels; PACs, proton-activated chloride channels; NAFLD, non-alcoholic fatty liver disease; IBD, inflammatory bowel disease; ESCC, esophageal squamous cell carcinoma; CRC, colorectal cancer; HCC, hepatocellular carcinoma; CDK2, cyclin-dependent kinase 2; ITGAvα, integrin αV
Paper: The function of chloride channels in digestive system disease (Review). Yanxia Hu, et al. Int J Mol Med. 2025 Jun;55(6). PMC12045473, F3
Pathway figure: Chloride channel regulation in human diseases
